glycine betaine---corrinoid protein Co-methyltransferase
KEGG ortholog K25220
Symbol: mtgB
EC: 2.1.1.376

Reactions catalysed
Betaine + Co(I) corrinoid protein <=> N,N-Dimethylglycine + Methyl-Co(III) corrinoid protein (R12787)

Pathways
Glycine, serine and threonine metabolism (map00260)
Metabolic pathways (map01100)

Functional classification
Enzymes > 2. Transferases > 2.1  Transferring one-carbon groups > 2.1.1  Methyltransferases > 2.1.1.376  glycine betaine---corrinoid protein Co-methyltransferase

Cross-references
COG: COG5598

References
Ticak T et al. A nonpyrrolysine member of the widely distributed trimethylamine methyltransferase family is a glycine betaine methyltransferase. Proc Natl Acad Sci U S A 111:E4668-76 (2014) doi:10.1073/pnas.1409642111
Creighbaum AJ et al. Examination of the Glycine Betaine-Dependent Methylotrophic Methanogenesis Pathway: Insights Into Anaerobic Quaternary Amine Methylotrophy. Front Microbiol 10:2572 (2019) doi:10.3389/fmicb.2019.02572
